Larocque2014 - Metabolic reconstruction of Clostridium difficile pathogenic strain 630 (iMLTC806cdf) (BioModels MODEL1409240004): ATP-driven transport
Organism: Clostridioides difficile 630
39 reactions.

reaction | equation | compartment | EC | gene rule | PMID
Trans_ppat: phosphonate ABC transporter ATP-binding protein | H2O [cytosol] + ATP [cytosol] + phosphonate [extracellular] → phosphate [cytosol] + ADP [cytosol] + phosphonate [cytosol] | several | - | - | -
Trans_gluL: amino-acid ABC transport (L-glutamate) | H2O [cytosol] + ATP [cytosol] + L-glutamate [extracellular] → L-glutamate [cytosol] + phosphate [cytosol] + ADP [cytosol] | several | - | - | -
Trans_asnL: L-asparagine transporter | H2O [cytosol] + ATP [cytosol] + L-asparagine [extracellular] → phosphate [cytosol] + ADP [cytosol] + L-asparagine [cytosol] | several | - | - | -
Trans_glyb: glycine betaine ABC transporter | H2O [cytosol] + ATP [cytosol] + glycine betaine [extracellular] → phosphate [cytosol] + ADP [cytosol] + glycine betaine [cytosol] | several | - | - | -
Trans_aspL2: L-aspartate transporter | H2O [cytosol] + ATP [cytosol] + L-aspartate [extracellular] → phosphate [cytosol] + ADP [cytosol] + L-aspartate [cytosol] | several | - | - | -
Trans_ptrc: putrescine ABC transport | H2O [cytosol] + ATP [cytosol] + putrescine [extracellular] → phosphate [cytosol] + ADP [cytosol] + putrescine [cytosol] | several | - | - | -
Trans_metD: D-methionine ABC transporter | H2O [cytosol] + ATP [cytosol] + D-methionine [extracellular] → phosphate [cytosol] + ADP [cytosol] + D-methionine [cytosol] | several | - | - | -
Trans_chol: choline ABC transporter | H2O [cytosol] + ATP [cytosol] + choline [extracellular] → phosphate [cytosol] + ADP [cytosol] + choline [cytosol] | several | - | - | -
Trans_atp: sodium extrusion ABC transporter | H2O [cytosol] + ATP [cytosol] + Na+ [extracellular] → phosphate [cytosol] + ADP [cytosol] + Na+ [cytosol] | several | - | - | -
Trans_glnL: amino-acid ABC transport (L-glutamine) | H2O [cytosol] + ATP [cytosol] + L-glutamine [extracellular] → phosphate [cytosol] + ADP [cytosol] + L-glutamine [cytosol] | several | - | - | -
Trans_pi2: phosphate active transporter | H2O [cytosol] + ATP [cytosol] + phosphate [extracellular] → 2 phosphate [cytosol] + ADP [cytosol] | several | 3.6.3.27 | - | -
Trans_argL: L-arginine transporter | H2O [cytosol] + ATP [cytosol] + L-arginine [extracellular] → phosphate [cytosol] + ADP [cytosol] + L-arginine [cytosol] | several | - | - | -
Trans_his: amino-acid ABC transport (L-histidine) | H2O [cytosol] + ATP [cytosol] + L-histidine [extracellular] → phosphate [cytosol] + ADP [cytosol] + L-histidine [cytosol] | several | - | - | -
Trans_tyrL: amino-acid ABC transport (L-tyrosine) | H2O [cytosol] + ATP [cytosol] + L-tyrosine [extracellular] → phosphate [cytosol] + ADP [cytosol] + L-tyrosine [cytosol] | several | - | - | -
Trans_zn2: zinc exporter ABC transport | H2O [cytosol] + ATP [cytosol] + Zn2+ [cytosol] → phosphate [cytosol] + ADP [cytosol] + Zn2+ [extracellular] | several | 3.6.3.5 | - | -
Trans_g3p: glycerol-3-phosphate-transporting ATPase | H2O [cytosol] + ATP [cytosol] + sn-glycerol-3-phosphate [extracellular] → phosphate [cytosol] + ADP [cytosol] + sn-glycerol-3-phosphate [cytosol] | several | 3.6.3.20 | - | -
Trans_fe2: Iron atp driven transport | H2O [cytosol] + ATP [cytosol] + Fe2+ [extracellular] → phosphate [cytosol] + ADP [cytosol] + Fe2+ [cytosol] | several | 3.6.3.34 | - | -
Trans_no2: Nitrate ATP transporter | H2O [cytosol] + ATP [cytosol] + nitrate [extracellular] → phosphate [cytosol] + ADP [cytosol] + nitrate [cytosol] | several | - | - | -
Trans_cysL: amino-acid ABC transport (L-cysteine) | H2O [cytosol] + ATP [cytosol] + L-cysteine [extracellular] → phosphate [cytosol] + ADP [cytosol] + L-cysteine [cytosol] | several | - | - | -
Trans_c1ala: Vitamin B12 transport | H2O [cytosol] + ATP [cytosol] + cob(I)alamin [extracellular] → phosphate [cytosol] + ADP [cytosol] + cob(I)alamin [cytosol] | several | 3.6.3.33 | - | -
Trans_metL: amino-acid ABC transport (L-methionine) | H2O [cytosol] + ATP [cytosol] + L-methionine [extracellular] → phosphate [cytosol] + ADP [cytosol] + L-methionine [cytosol] | several | - | - | -
Trans_trpL: amino-acid ABC transport (L-tryptophan) | H2O [cytosol] + ATP [cytosol] + L-tryptophan [extracellular] → phosphate [cytosol] + ADP [cytosol] + L-tryptophan [cytosol] | several | - | - | -
Trans_spmd: spermine ABC transport | H2O [cytosol] + ATP [cytosol] + spermidine [extracellular] → phosphate [cytosol] + ADP [cytosol] + spermidine [cytosol] | several | - | - | -
Trans_lysL: amino-acid ABC transport (L-lysine) | H2O [cytosol] + ATP [cytosol] + L-lysine [extracellular] → phosphate [cytosol] + ADP [cytosol] + L-lysine [cytosol] | several | - | - | -
Trans_leuL: amino-acid ABC transport (L-leucine) | H2O [cytosol] + ATP [cytosol] + L-leucine [extracellular] → phosphate [cytosol] + ADP [cytosol] + L-leucine [cytosol] | several | - | - | -
Trans_alaL2: L-alanine transporter | H2O [cytosol] + ATP [cytosol] + L-alanine [extracellular] → phosphate [cytosol] + ADP [cytosol] + L-alanine [cytosol] | several | - | - | -
Trans_pheL: amino-acid ABC transport (L-phenylalanine) | H2O [cytosol] + ATP [cytosol] + L-phenylalanine [extracellular] → phosphate [cytosol] + ADP [cytosol] + L-phenylalanine [cytosol] | several | - | - | -
Trans_cobalt: The ATP-binding Cassette (ABC) Superfamily | H2O [cytosol] + ATP [cytosol] + Co2+ [extracellular] → phosphate [cytosol] + ADP [cytosol] + Co2+ [cytosol] | several | 3.6.3.- | - | -
Trans_ca: Calcium ATP dependent transport | H2O [cytosol] + ATP [cytosol] + Ca2+ [extracellular] → phosphate [cytosol] + ADP [cytosol] + Ca2+ [cytosol] | several | 3.6.3.8 | - | -
Trans_valL: amino-acid ABC transport (L-valine) | H2O [cytosol] + ATP [cytosol] + L-valine [extracellular] → phosphate [cytosol] + ADP [cytosol] + L-valine [cytosol] | several | - | - | -
Trans_proL: amino-acid ABC transport (L-proline) | H2O [cytosol] + ATP [cytosol] + L-proline [extracellular] → phosphate [cytosol] + ADP [cytosol] + L-proline [cytosol] | several | - | - | -
Trans_mg3: P-type magnesium transporter | H2O [cytosol] + ATP [cytosol] + Mg2+ [extracellular] → phosphate [cytosol] + ADP [cytosol] + Mg2+ [cytosol] | several | 3.6.3.2 | - | -
Trans_thrL: amino-acid ABC transport (L-threonine) | H2O [cytosol] + ATP [cytosol] + L-threonine [extracellular] → phosphate [cytosol] + ADP [cytosol] + L-threonine [cytosol] | several | - | - | -
Trans_k: potassium transport | H2O [cytosol] + ATP [cytosol] + K+ [extracellular] → phosphate [cytosol] + ADP [cytosol] + K+ [cytosol] | several | 3.6.3.12 | - | -
Trans_gly: amino-acid ABC transport (glycine) | H2O [cytosol] + ATP [cytosol] + glycine [extracellular] → phosphate [cytosol] + ADP [cytosol] + glycine [cytosol] | several | - | - | -
Trans_mg2: magnesium ABC transporter | H2O [cytosol] + ATP [cytosol] + Mg2+ [extracellular] → phosphate [cytosol] + ADP [cytosol] + Mg2+ [cytosol] | several | - | - | -
Trans_serL: amino-acid ABC transport (L-serine) | H2O [cytosol] + ATP [cytosol] + L-serine [extracellular] → phosphate [cytosol] + ADP [cytosol] + L-serine [cytosol] | several | - | - | -
Trans_ileL: amino-acid ABC transport (L-isoleucine) | H2O [cytosol] + ATP [cytosol] + L-isoleucine [extracellular] → phosphate [cytosol] + ADP [cytosol] + L-isoleucine [cytosol] | several | - | - | -
Trans_ribD: ribose ABC transporter | H2O [cytosol] + ATP [cytosol] + D-ribose [extracellular] → phosphate [cytosol] + ADP [cytosol] + D-ribose [cytosol] | several | - | - | -